A1443 compound
Drosophila melanogaster, Comparative Toxicogenomics Database, MeSH C000591860

A1443 compound results in decreased activity of protein:
- Rdl (PMID 24365472)

A1443 compound results in decreased activity of protein alternative form:
- Rdl (PMID 24365472)
